Relations of Homo sapiens ATP7A in HumanCyc, through Pathway Commons
Pathway Commons derived these pairs by rule from the database's reactions. Any PMIDs belong to those reactions, and may not test the pair.

ATP7A controls transport of the chemical copper(2+) [PMID 8490646, 8490659, 9147644, 10401004, 10484781].